MNXR121232: reaction in the MetaNetX namespace

Reaction: nitric oxide (MNXM1107902) + [Protein]-L-cysteine (MNXM73306) + O2 (MNXM735438) = superoxide (MNXM1107906) + a [protein] 3-nitrosothio-L-alanine (MNXM164442)
Not balanced or not checked.
Compounds:
- nitric oxide (MNXM1107902; chebi:16480), NO, charge 0, SMILES [N]=O
- [Protein]-L-cysteine (MNXM73306; keggC:C02743), C4H6N2O2S*2, charge 0, SMILES [*]NC(=O)[C@H](CS)NC([*])=O
- O2 (MNXM735438; chebi:15379), O2, charge 0, SMILES O=O
- superoxide (MNXM1107906; chebi:18421), O2, charge -1, SMILES [O][O-]
- a [protein] 3-nitrosothio-L-alanine (MNXM164442; metacycM:Protein-nitrosothiol-L-alanine), C3H4N2O2S*2, charge 0, SMILES [*]N[C@@H](CSN=O)C([*])=O

The same reaction in each source database:
- MetaCyc RXN-17880: a [protein]-L-cysteine + nitric oxide + dioxygen => a [protein] 3-nitrosothio-L-alanine + superoxide + H+
